Polymorphisms and microRNA levels in predicting cardiovascular events in patients with acute myocardial infarction
Role of polymorphisms and microRNA levels in predicting cardiovascular events in patients with acute myocardial infarction. Toan Hoang Ngo, et al. World J Cardiol. 2025 Oct 26;17(10). PMC12576555, F1

MicroRNA biogenesis and secretion pathway
